The Destruxin E Cyclic Peptide Inhibitor (Destruxin) Family (TC 8.C.12)

Transporter Classification Database family. Class 8: Accessory Factors Involved in Transport; subclass 8.C: Non-ribosomally synthesized toxins that target channels and carriers.

The Destruxin E Cyclic Peptide Inhibitor (Destruxin) Family Destruxin E, a 19-membered cyclodepsipeptide, is a promising candidate drug for cancer therapy. The molecular mechanisms underlying membrane transport, metabolism, and the binding for target molecules of destruxin E in human cervical carcinoma HeLa cells, used as a model of cancer cells, has been studied (Amifuji et al. 2024). The influx transport and the intracellular metabolism of destruxin E were non-saturable and saturable, respectively, at up to 10 μM. The intracellular amounts of destruxin E and destruxin E-diol after incubation of destruxin E with the cells significantly decreased at 4 °C compared to those at 37 °C. Destruxin E-diol, but not destruxin E, undergoes efflux transport out of cells via P-gp/MDR1/ABCB1 and BCRP/ABCG2. The epoxide hydrolase EPHX2 functions as a potent metabolizing enzyme that can convert the epoxide of destruxin E to the destruxin E-diol. Treatment with an EPHX2 inhibitor increased the intracellular destruxin E levels and enhanced the inhibitory activity of vacuolar type-H+ ATPase. These results suggest that epoxide hydrolase could be a regulatory factor for intracellular destruxin E levels and its pharmacological activity (Amifuji et al. 2024).